Pathway figure: Central pathway for fatty acid and cholesterol synthesis
Paper: Lipid Metabolism and Lipid Droplets in Pancreatic Cancer and Stellate Cells. Yoshiaki Sunami, et al. Cancers (Basel). 2018 Jan;10(1):3. PMC5789353, F1
Automatic matches of the figure's words to Homo sapiens gene names (unchecked): SCD, FASN, ACLY, LDLR

Caption: Central pathway for fatty acid and cholesterol synthesis (ACC: Acetyl-CoA carboxylase; ACLY: ATP-citrate lyase; AMPK: AMP-activated protein kinase; ER: endoplasmic reticulum; FA: fatty acid; FASN: fatty acid synthase; HMG: 3-hydroxy-3-methylglutaryl-coenzyme A; LKB1: liver kinase B1; LDLR: low-density lipoprotein receptor; SCD: ∆9-stearoyl-CoA desaturase; SREBP: sterol regulatory element-binding protein; TCA cycle: tricarboxylic acid cycle).
